Scheme depicting the mechanism underlying mitofilin knockdown-induced increase in cell death by apoptosis
Mitochondrial inner membrane protein (mitofilin) knockdown induces cell death by apoptosis via an AIF-PARP-dependent mechanism and cell cycle arrest. Ngonidzashe B. Madungwe, et al. Am J Physiol Cell Physiol. 2018 Jul 1;315(1):C28-C43. PMC6087732, F12

Scheme depicting the mechanism underlying mitofilin knockdown-induced increase in cell death by apoptosis. Mitofilin knockdown by siRNA in cultured H9c2 myoblasts and human embryonic kidney (HEK) 293 cells induces mitochondrial structural degradation that causes the reduction of ATP production and dissipation of membrane potential. Disruption of mitochondrial cristae promotes the release of apoptosis-inducing factor (AIF) from mitochondria into the cytosol. AIF interacting with poly(ADP-ribose) polymerase (PARP) facilitates translocation into the nucleus, and together with the reactive oxygen species (ROS) produced in response to the increase in calpain activity are responsible for the DNA condensation and fragmentation that causes cell cycle arrest and subsequent apoptosis by a caspase 3-independent pathway. On the other hand, PARP is released into the cytosol and translocates into mitochondria causing Ca2+ dysregulation. The increase in intramitochondrial Ca2+, together with the increase in ROS production in the electron transport chain (ETC) and dissipation of mitochondrial membrane potential (MMP) caused by an increase in calpain activity results in the mitochondrial permeability transition pore (mPTP) opening, which promotes cell death. Note that the increase in intracellular Ca2+ may also potentiate the activation of calpain catalytic activity to promote more AIF release and ROS production that will exacerbate this harmful mechanism.
